Tocopherol biosynthesis in Hordeum vulgare (Barley)

Class: Cofactor biosynthesis

Member: Homogentisate geranylgeranyltransferase, gene HGGT, UniProt Q7XB14, EC 2.5.1.116
  homogentisate + (2E,6E,10E)-geranylgeranyl diphosphate + H(+) = 6-geranylgeranyl-2-methylbenzene-1,4-diol + CO2 + diphosphate [RHEA:38003] PMID:21223386
  Location: Plastid, chloroplast membrane; Multi-pass membrane protein
  Evidence for the pathway: curator inference
